Target family: SLC61 Molybdate transporter family
Class: transporter

Members:
1. solute carrier family 61 member 1: SLC61A1 (solute carrier family 61 member 1)